Pathway figure: LINC00941 promotes glycolysis in pancreatic cancer by modulating the Hippo pathway
Paper: LINC00941 promotes glycolysis in pancreatic cancer by modulating the Hippo pathway. Ming Xu, et al. Mol Ther Nucleic Acids. 2021 Dec 3;26:280-294. PMC8413680, AF1
Text mining of the figure suggests these Homo sapiens genes: MST1, STK4, PTPA, TP63, LINC00941, HK2, KCNA5, KIF2A, KLK2, HOOK2, PFKFB3, YAP1, LDHA, SLC2A1, ENO1

Caption: Figure
